EC 2.7.1.1: hexokinase (BRENDA) (part 5 of 17)
Reaction: ATP + D-hexose = ADP + D-hexose 6-phosphate
Localisation in Homo sapiens: enzyme has the ability to associate with cellular organelles, this association indicates a conformational equilibrium which is strikingly influenced by glucose 6-phosphate [Haritos 1981]; soluble (liver hexokinase) [Stocchi 1982]; mitochondrion (15% of total placenta hexokinase activity, only hexokinase I) [Magnani 1988]; soluble (85% of total placenta hexokinase activity is soluble, of which 70% is hexokinase type I and 30% hexokinase type II) [Magnani 1988]; cytosol (in granulocytes and erythrocytes most of the hexokinase activity is found in the cytosol) [Rijksen 1982]; particle-bound (in lymphocytes and platelets most of the hexokinase activity is particle-bound) [Rijksen 1982]; mitochondrial outer membrane (hexokinase I binds to the outer membrane of mitochondria, linear chains of enzyme dimers are stabilized by interactions with mitochondrial porin) [Aleshin 1998b]; cytosol (free glucokinase is localized in the cytosol) [Agius 2008]; nucleus (glucokinase regulatory protein causes accumulation of glucokinase in the nucleus) [Agius 2008]; mitochondrion (glucokinase shows a mitochondrial localization upon removal of glucose) [Riera 2008]; nucleus (glucokinase is enriched in the yeast nucleus of high-glucose growing cells, Mig1 regulates the nuclear exit under low-glucose conditions) [Riera 2008]; microsome [Pfefferkorn 2009]; plasma membrane (compartmentalization of hexokinase-1 to plasma membrane of sperm cells is swappable to somatic HEK-293 cells) [Kumar 2015]; mitochondrion [Heneberg 2019]; mitochondrion (association of hexokinase II with mitochondria can be inhibited by methyl jasmonate or with clotrimazole) [Heneberg 2019]; hexokinase III does not bind to mitochondria [Heneberg 2019]; cytosol (structural and biochemical characterization of the mitochondrial conformation reveals higher conformational stability and slow protein unfolding rate compared with the cytosolic conformation) [Nawaz 2018]; mitochondrion (hexokinase 2 is overexpressed in all aggressive tumors and predominantly found on the outer mitochondrial membrane. Structural and biochemical characterization of the mitochondrial conformation reveals higher conformational stability and slow protein unfolding rate compared with the cytosolic conformation. The interaction of hexokinase 2 with the mitochondria through its N-half is proposed to facilitate higher stability on the mitochondria) [Nawaz 2018]
Source tissue in Homo sapiens: brain [Liu 1991, Tsai 2007, Wolf 2011]; erythrocyte (only low enzyme levels) [Haritos 1986]; heart [Haritos 1986, Haritos 1981]; erythrocyte [Siebenlist 1980, Cornish-Bowden 2021, Dische 1941, Aljamal 2017]; blood [Haritos 1981]; erythrocyte (3 major forms: hexokinase Ia corresponds to type I from human liver, hexokinase Ib is the predominant form in fetal erythrocytes, hexokinase Ic, cell age dependence of the isoenzymic pattern) [Stocchi 1982]; liver (4 isoenzymes, lower level of hexokinase IV than in rat liver) [Stocchi 1982]; placenta [Magnani 1988]; blood platelet (contains only hexokinase I) [Rijksen 1982]; erythrocyte (contains a multibanded type I hexokinase) [Rijksen 1982]; granulocyte (70-80% hexokinase III, 20-30% hexokinase I) [Rijksen 1982]; lymphocyte (contains mainly hexokinase I and a minor amount of hexokinase III in the soluble fraction, less than 10%) [Rijksen 1982]; brain (hexokinase I) [Aleshin 1998a, Aleshin 1999]; liver (carboxyl-domain of hexokinase type III) [Palma 1996]; lymphocyte (hexokinase type III) [Palma 1996]; B-cell [Sener 1996]; pancreatic islet [Sener 1996]; liver [Xu 1995, Kamata 2004, Kim 2007a, Anderka 2008, Agius 2008, Pfefferkorn 2009, Zhang 2009b, Grimsby 2008, Coghlan 2008, Beer 2009]; pancreatic islet (beta-cells) [Xu 1995]; pancreas [Marotta 2005, Brocklehurst 2004, Pedelini 2005, Larion 2009, Beer 2009, Petit 2011, Zelent 2012, Liu 2011, Larion 2012]; pancreatic beta cell [Marotta 2005, Grimsby 2003, Riera 2008, Veiga-da-Cunha 2009, Ralph 2008, Antoine 2009, Grimsby 2008, Coghlan 2008, Molnes 2008, Osbak 2009, Wang 2017a]; hepatocyte [Grimsby 2003]; HeLa cell (overproduction of hexokinase) [Marin-Hernandez 2006]; SNU-449 cell [Ahn 2009]; adipocyte (very low expression) [Beer 2009]; not expressed in skeletal muscle and kidney [Beer 2009]; pancreatic islet (highest expression in islet cells) [Beer 2009]; glioblastoma cell (human glioblastoma multiforme shows increased HK2 expression, correlating with poor overall survival) [Wolf 2011]; HOS cell [Zhuo 2015]; KHOS cell [Zhuo 2015]; KRIB cell [Zhuo 2015]; MG-63 cell [Zhuo 2015]; SAOS-2 cell [Zhuo 2015]; U2-OS cell [Zhuo 2015]; HEK-293 cell [Kumar 2015, Heneberg 2019]; sperm [Kumar 2015]; macrophage [Sen 2015]; monocyte [Sen 2015]; peripheral blood mononuclear cell [Sen 2015]; semen [Heneberg 2019]; SW-1990 cell [Liu 2020]; SW-480 cell [Liu 2020]; carcinoma cell (the enzyme is expressed at high level in cancer cells compared with normal cells) [Bao 2018]
Source tissue in Homo sapiens: cardiac muscle (low expression) [Khan 2018]; colon (high expression in surface epithelium. Very low expression in crypt base epithelium) [Khan 2018]; epidermis (very low expression) [Khan 2018]; esophageal squamous epithelium (intermediate expression in suprabasal squamous epithelium. Low expression in basal layer) [Khan 2018]; hair follicle (low expression) [Khan 2018]; intestine (high expression in villous brush border. No expression in deep crypt epithelium) [Khan 2018]; kidney (low expression) [Khan 2018]; liver (no expression in hepatocytes. Very low expression in interlobular bile duct) [Khan 2018]; lung (high expression in alveolar macrophages. Intermediate expression in bronchial epithelium. very low expression in alveolar lining cells) [Khan 2018]; myenteric plexus (low expression) [Khan 2018]; pancreas (high expression in acinar centrocytes, onterlobular pancreatic duct and larger pancreatic duct. Very low expression in pancreatic islet cells. No expression in acinar cells) [Khan 2018]; prostate gland (intermediate expression in basal cells. Low to intermediate expression in stromal cells. Low expression in gland epithelium) [Khan 2018]; skeletal muscle (low expression) [Khan 2018]; spleen (low expression) [Khan 2018]; stomach (high expression in parietal cells and chief cells. Intermediate expression in superficial foveolar epithelium) [Khan 2018]; sweat gland (low expression in sweat gland, intermediate expression in sweat gland duct) [Khan 2018]; testis (low expression) [Khan 2018]; thyroid gland (intermediate to high expression) [Khan 2018]; fibroblast (fibroblasts from patients with idiopathic pulmonary fibrosis exhibit an increased abundance of hexokinase 2) [Yin 2019]
Post-translational modification in Homo sapiens: poly/multiubiquitination of glucokinase in vitro serves as a signal for proteasomal degradation of the newly synthesized protein [Bjorkhaug 2007]; lipoprotein (The N-terminal MGQICQ motif in the unique germ cell-specific domain of hexokinase acquires hydrophobicity by N-myristoylation and palmitoylation. The mutation of the myristoyl recipient Gly2 impedes plasma membrane association and relocates the enzyme to the cytosol but not the nucleus. Substitution of the putatively palmitoylated Cys5 is reflected in a similar loss of compartmentalization of the protein) [Kumar 2015]
Variants in Homo sapiens: E280A (hexokinase I mutation eliminates hydrogen bonds between monomers of crystallographic dimers, triple mutant E280A/R283A/G284Y: nonaggregating mutant of recombinant hexokinase I, engineered by directed mutation to block dimerization, exhibits wild-type activity) [Aleshin 1999]; G284Y (hexokinase I mutation introduces steric hindrance, triple mutant E280A/R283A/G284Y: nonaggregating mutant of recombinant hexokinase I, engineered by directed mutation to block dimerization, exhibits wild-type activity) [Aleshin 1999]; R283A (hexokinase I mutation eliminates hydrogen bonds between monomers of crystallographic dimers, triple mutant E280A/R283A/G284Y: nonaggregating mutant of recombinant hexokinase I, engineered by directed mutation to block dimerization, exhibits wild-type activity) [Aleshin 1999]; N166R (increased affinity for glucose and ATP by a factor of 3) [Xu 1995]; N166R-S151-A (lowers the KM-value for glucose by a factor of 40 and increases the KM-value for ATP) [Xu 1995]; S151A (lowers the KM-value for glucose by a factor of 26, increases the KM-value for ATP and decreases the KM-value for mannose and fructose) [Xu 1995]; S151C (lowers the KM-value for glucose by a factor of 2, increases the KM-value for ATP and decreases the KM-value for mannose and fructose) [Xu 1995]; S151G (lowers the KM-value for glucose by a factor of 40, increases the KM-value for ATP and decreases the KM-value for mannose and fructose) [Xu 1995]; D158A (naturally occurring mutation, activity and kinetics are similar to the wild-type enzyme) [Marotta 2005]; D78A/D158A (site-directed mutagenesis, highly reduced activity compared to the wild-type enzyme) [Marotta 2005]; G227A/D158A (site-directed mutagenesis, reduced activity compared to the wild-type enzyme) [Marotta 2005]; K102A/D158A (site-directed mutagenesis, slightly reduced activity compared to the wild-type enzyme) [Marotta 2005]; K90A/D158A (site-directed mutagenesis, 2fold increased activity compared to the wild-type enzyme) [Marotta 2005]; S336L (site-directed mutagenesis, highly reduced activity compared to the wild-type enzyme) [Marotta 2005]; S411A (site-directed mutagenesis, reduced activity compared to the wild-type enzyme) [Marotta 2005]; S411L (site-directed mutagenesis, reduced activity compared to the wild-type enzyme) [Marotta 2005]; T228A (site-directed mutagenesis, highly reduced activity compared to the wild-type enzyme) [Marotta 2005]; T228A/D158A (site-directed mutagenesis, very highly reduced activity compared to the wild-type enzyme) [Marotta 2005]
Variants in Homo sapiens: T82A (site-directed mutagenesis, highly reduced activity compared to the wild-type enzyme) [Marotta 2005]; A456V (mutation leads to increased enzyme activity, associated with hyperinsulinism and hypoglycemia) [Grimsby 2003]; V455M (mutation leads to increased enzyme activity, associated with hyperinsulinism and hypoglycemia) [Grimsby 2003]; construction of N-terminal deletion hepatic enzyme mutants lacking 11 or 15 amino acid residues, respectively [Kamata 2004]; Y214C (the glucose binding affinity is increased while its cooperativity is decreased) [Heredia 2006]; V62A (kcat for ATP is 70% of wild-type value) [Gloyn 2005]; V62E (kcat for ATP is 8% of wild-type value) [Gloyn 2005]; V62F (no inhibition by glucokinase regulatory protein. kcat for ATP is 54% of wild-type value) [Gloyn 2005]; V62K (no inhibition by glucokinase regulatory protein. kcat for ATP is 10% of wild-type value) [Gloyn 2005]; V62L (no inhibition by glucokinase regulatory protein. kcat for ATP is 96% of wild-type value) [Gloyn 2005]; V62M (mutation may cause hyperglycemia by a complex defect of GCK regulation involving instability in combination with loss of control by a putative endogenous activator and/or glucokinase regulatory protein. wild type enzyme is slightly activated after 30-min incubation as the temperature is raised from 30°C to 47.5°C. The activity of V62M GST-glucokinase increases similarly as that of the wild type enzyme but decreases abruptly at temperatures above 42.5°C. V62M GCK does not respond to RO0281675, nor does it respond to the hepatic glucokinase regulatory protein. kcat for ATP is 86% of wild-type value) [Gloyn 2005]; V62Q (no inhibition by glucokinase regulatory protein. kcat for ATP is 24% of wild-type value) [Gloyn 2005]; V62T (kcat for ATP is 41% of wild-type value) [Gloyn 2005]; A464P/E465G (mutant with a helix breaker embedded in the interdomain alpha-helix has a smaller magnitude of phosphate alleviation than the wild type) [Tsai 2007]; Q466_H467insHMNLAEQ (mutant has a smaller magnitude of phosphate alleviation than the wild type) [Tsai 2007]; A208G (mutant displays a slightly higher glucose affinity and similar ATP affinity to the wild type enzyme. The activity of the enzyme at 5 mM glucose is moderately higher than the wild type activity) [Pedelini 2005]; A460R (mutation increases the affinity of the enzyme for glucose) [Pedelini 2005]; C457V (the mutant enzyme shows a slightly higher glucose level than the wild type and a slightly lower affinity for ATP. The activity of the enzymes at 5 mM glucose is higher than the wild type activity) [Pedelini 2005]
Variants in Homo sapiens: K458R (mutation results in an enzyme with lower glucose affinity and lower ATP affinity than the wild type enzyme. Activity of the K458R mutant at 5 mM glucose is lower than the wild type activity) [Pedelini 2005]; K459L (the mutant enzyme shows a slightly higher glucose than the wild type and a slightly lower affinity for ATP. The activity of the enzymes at 5 mM glucose is higher than the wild type activity) [Pedelini 2005]; Y215A (mutation increases the affinity of the enzyme for glucose) [Pedelini 2005]; A379V (mutations is associated with mature-onset diabetes of the young, type 2 (MODY2). Vmax is 65% of maximal activity, Km-value for ATP is 1.5fold higher than wild-type enzyme) [Estalella 2008]; C233R (mutations is associated with mature-onset diabetes of the young, type 2 (MODY2). Mutation affects a critical residue of the active center of the enzyme and rendered a protein with undetectable enzymatic activity) [Estalella 2008]; E265K (mutations is associated with mature-onset diabetes of the young, type 2 (MODY2). Vmax is 86% of maximal activity, Km-value for ATP is 1.13fold lower than wild-type enzyme) [Estalella 2008]; K420E (mutations is associated with mature-onset diabetes of the young, type 2 (MODY2). Vmax is 94% of maximal activity, Km-value for ATP is 1.1fold lower than wild-type enzyme) [Estalella 2008]; V182L (mutations is associated with mature-onset diabetes of the young, type 2 (MODY2). Vmax is 38% of maximal activity, Km-value for ATP is 2.8fold lower than wild-type enzyme) [Estalella 2008]; Y61S (mutations is associated with mature-onset diabetes of the young, type 2 (MODY2). Vmax is 16% of maximal activity, Km-value for ATP is 2.1fold lower than wild-type enzyme) [Estalella 2008]; G72R (mutant enzymes shows reduced rates of turnover (20% relative activity at 30°C, 10% relative activity at 37°C) and reduced glucose affinity relative to wild type, the mutant loses the stabilizing protein interactions with glucokinase regulatory protein, which may contribute to lower activity in vivo, the mutation associates with hyperglycemia in humans) [Sun 2009]; V62M (mutant enzymes shows reduced rates of turnover (70% relative activity at 30°C, 40% relative activity at 37°C) and reduced glucose affinity relative to wild type, the mutant loses the stabilizing protein interactions with glucokinase regulatory protein, which may contribute to lower activity in vivo, the mutation associates with hyperglycemia in humans) [Sun 2009]
Variants in Homo sapiens: D205A (mutant shows almost no activity) [Larion 2009]; removal of helix alpha13 abolishes cooperativity and restores Michaelis-Menten kinetics, while reducing the kcat value of the wild type enzyme by 160fold, the impaired catalytic activity of the truncated enzyme is not rescued by the trans-addition of a synthetic alpha13 peptide [Larion 2009]; A456V activating glucokinase mutation [Christesen 2008]; T65I (mutant shows reduced activity (41%) compared to the wild type enzyme) [Coghlan 2008]; V455M (mutant shows increased activity (108%) compared to the wild type enzyme) [Coghlan 2008]; W99R (mutant shows slightly increased activity (219%) compared to the wild type enzyme) [Coghlan 2008]; D205A (the mutation in the L-domain results in enzyme form that does not bind alpha-D-glucose at 200 mM and is essentially catalytically inactive) [Molnes 2008]; E256A (the mutation in the L-domain results in enzyme form that does not bind alpha-D-glucose at 200 mM and is essentially catalytically inactive (2.6% relative activity compared to the wild type enzyme)) [Molnes 2008]; E256K (the mutation in the L-domain results in enzyme form that does not bind alpha-D-glucose at 200 mM and is essentially catalytically inactive) [Molnes 2008]; E290A (the mutant 45.9% relative activity compared to the wild type enzyme) [Molnes 2008]; K169N (the mutant shows 0.03% relative activity compared to the wild type enzyme) [Molnes 2008]; N204A (the mutation in the L-domain results in enzyme form that does not bind alpha-D-glucose at 200 mM and is essentially catalytically inactive (8.9% relative activity compared to the wild type enzyme)) [Molnes 2008]; N231A (the mutant shows 0.03% relative activity compared to the wild type enzyme) [Molnes 2008]; Q287V (the mutant 57.9% relative activity compared to the wild type enzyme) [Molnes 2008]; T168G (the mutant shows 9.4% relative activity compared to the wild type enzyme) [Molnes 2008]; W167F (the mutant exhibits 24fold reduction in catalytic efficiency) [Molnes 2008]; W257F (the mutant exhibits slightly reduced affinity for D-glucose) [Molnes 2008]; W99F (the mutant shows a small increase in both affinity and catalytic efficiency) [Molnes 2008]; A188E (kinetic mutation effects are increased S0.5, decreased Hill number, decreased kcat, decreased Km for ATP) [Osbak 2009]; A188W (kinetic mutation effects are increased S0.5, decreased kcat, decreased Km for ATP) [Osbak 2009]; A208W (kinetic mutation effects are increased S0.5, decreased kcat, decreased Hill number, increased Km for ATP) [Osbak 2009]
Variants in Homo sapiens: A378V (kinetic mutation effects are increased S0.5, increased Km for ATP) [Osbak 2009]; A456V (inactivating mutation in glucokinase causing hyperinsulinemic hypoglycemia subtype glucokinase) [Osbak 2009]; A456V (kinetic mutation effects are decreased S0.5, thermostable, decreased Km for ATP, decreased Hill number, increased kcat) [Osbak 2009]; A53S (the mutant shows wild type kinetics, is thermolabile) [Osbak 2009]; C213R (kinetic mutation effects are increased S0.5, decreased Hill number, increased Km for ATP, decreased kcat) [Osbak 2009]; C220Y (inactivating mutation in glucokinase causing maturity-onset diabetes of the young (MODY) subtype glucokinase, characterized by mild fasting hyperglycemia) [Osbak 2009]; C233R (mutant shows wild type kinetics) [Osbak 2009]; C252Y (kinetic mutation effects are increased S0.5, increased Hill number, increased Km for ATP) [Osbak 2009]; E265K (kinetic mutation effects are increased S0.5, decreased thermostability, increased Km for ATP) [Osbak 2009]; E279Q (kinetic mutation effects are increased S0.5, decreased kcat) [Osbak 2009]; E300K (mutant shows kinetics same as wild type and decreased thermostability) [Osbak 2009]; E300Q (kinetic mutation effect is increased S0.5) [Osbak 2009]; E339G (kinetic mutation effects are increased S0.5, decreased Hill number, increased Km for ATP, decreased kcat) [Osbak 2009]; E356K (kinetic mutation effects are decreased S0.5, decreased kcat) [Osbak 2009]; E397L (kinetic mutation effect is decreased thermostability) [Osbak 2009]; E70K (kinetic mutation effects are increased S0.5, decreased Hill number, decreased kcat) [Osbak 2009]; F419L (inactivating mutation in glucokinase causing maturity-onset diabetes of the young (MODY) subtype glucokinase, characterized by mild fasting hyperglycemia) [Osbak 2009]; G175E (kinetic mutation effects are increased S0.5, decreased kcat) [Osbak 2009]; G175R (kinetic mutation effects are increased S0.5, decreased Hill number, decreased kcat) [Osbak 2009]; G261R (kinetic mutation effects are increased S0.5, increased Hill number, increased Km for ATP, decreased kcat) [Osbak 2009]; G264S (mutant shows near normal kinetics, mild elevation of S0.5, slight decrease in Hill number, slightly decreased thermostability) [Osbak 2009]; G299R (kinetic mutation effects are decreased S0.5, decreased Km for ATP, decreased kcat) [Osbak 2009]; G44S (kinetic mutation effects are increased S0.5, decreased Hill number, decreased Km for ATP, decreased kcat) [Osbak 2009]
Variants in Homo sapiens: G68V (kinetic mutation effects are decreased S0.5, decreased Hill number, decreased Km for ATP, increased kcat) [Osbak 2009]; G72R (kinetic mutation effects are decreased S0.5, decreased Hill number, increased Km for ATP, decreased kcat, slightly decreased thermostabiliy) [Osbak 2009]; G80A (kinetic mutation effects are increased S0.5, decreased Hill number, decreased kcat) [Osbak 2009]; H137R (mutant shows wild type kinetics) [Osbak 2009]; I366F (inactivating mutation in glucokinase causing maturity-onset diabetes of the young (MODY) subtype glucokinase, characterized by mild fasting hyperglycemia) [Osbak 2009]; K414E (inactivating mutation in glucokinase causing maturity-onset diabetes of the young (MODY) subtype glucokinase, characterized by mild fasting hyperglycemia) [Osbak 2009]; K414E (kinetic mutation effects are increased S0.5, increased Hill number, increased Km for ATP, decreased thermostability, decreased kcat. decreased S0.5) [Osbak 2009]; K420E (kinetic mutation effects are increased S0.5, increased Hill number) [Osbak 2009]; L146R (kinetic mutation effects are increased S0.5, decreased Hill number, decreased Km for ATP, decreased kcat) [Osbak 2009]; L165F (kinetic mutation effects are increased S0.5, decreased Hill number, increased Km for ATP, decreased kcat, decreased thermostability) [Osbak 2009]; L309P (kinetic mutation effects are increased S0.5, decreased Hill number, increased Km for ATP, decreased kcat) [Osbak 2009]; M197I (kinetic mutation effects are decreased S0.5, decreased kcat, increased Km for ATP) [Osbak 2009]; M210K (kinetic mutation effects are increased S0.5, decreased Hill number, increased Km for ATP, decreased kcat) [Osbak 2009]; M210W (kinetic mutation effects are increased S0.5, decreased Hill number, decreased kcat) [Osbak 2009]; M224R (inactivating mutation in glucokinase causing maturity-onset diabetes of the young (MODY) subtype glucokinase, characterized by mild fasting hyperglycemia) [Osbak 2009]; M235V (kinetic mutation effects are thermostability, decreased kcat) [Osbak 2009]; M235W (kinetic mutation effects are increased S0.5, decreased Hill number, decreased Km for ATP, decreased kcat) [Osbak 2009]; M298K (kinetic mutation effects are increased S0.5, decreased Hill number, increased Km for ATP, decreased kcat) [Osbak 2009]; R275C (mutant shows near wild type kinetics) [Osbak 2009]; R308W (kinetic mutation effects are increased S0.5, decreased kcat, decreased thermostability) [Osbak 2009]

References:
[Liu 1991] Liu, F.; Dong, Q.; Myers, A.M.; Fromm, H.J. Expression of human brain hexokinase in Escherichia coli: Purification and characterization of the expressed enzyme (1991), Biochem. Biophys. Res. Commun., 177, 305-311.
[Haritos 1986] Haritos, A.A.; Rosemeyer, M.A. Purification and physical properties of hexokinase from human erythrocytes (1986), Biochim. Biophys. Acta, 873, 335-339.
[Siebenlist 1980] Siebenlist, K.R.; Taketa, F. Inhibition of red cell and yeast hexokinase by triethyltin bromide [(C2H5)3SnBr] (1980), Biochem. Biophys. Res. Commun., 95, 758-764.
[Haritos 1981] Haritos, A.A.; Rosemeyer, M.A. The purification and properties of human hexokinase (1981), Biochem. Soc. Trans., 9, 245.
[Stocchi 1982] Stocchi, V.; Magnani, M.; Canestrari, F.; Dacha, M.; Fornaini, G. Multiple forms of human red blood cell hexokinase. Preparation, characterization, and age dependence (1982), J. Biol. Chem., 257, 2357-2364.
[Magnani 1988] Magnani, M.; Stocchi, V.; Serafini, G.; Chiarantini, L.; Fornaini, G. Purification, properties, and evidence for two subtypes of human placenta hexokinase type I (1988), Arch. Biochem. Biophys., 260, 388-399.
[Rijksen 1982] Rijksen, G.; Staal, G.E.J.; Beks, P.J.; Streefkerk, M.; Akkerman, J.W.N. Compartmentation of hexokinase in human blood cells. Characterization of soluble and particulate enzymes (1982), Biochim. Biophys. Acta, 719, 431-437.
[Aleshin 1998a] Aleshin, A.E.; Zeng, C.; Bourenkov, G.P.; Bartunik, H.D.; Fromm, H.J.; Honzatko, R.B. The mechanism of regulation of hexokinase: New insights from the crystal structure of recombinant human brain hexokinase complexed with glucose and glucose-6-phosphate (1998), Structure, 6, 39-50.
[Aleshin 1998b] Aleshin, A.E.; Fromm, H.J.; Honzatko, R.B. Multiple crystal forms of hexokinase I: New insights regarding conformational dynamics, subunit interactions, and membrane association (1998), FEBS Lett., 434, 42-46.
[Aleshin 1999] Aleshin, A.E.; Malfois, M.; Liu, X.; Kim, C.S.; Fromm, H.J.; Honzatko, R.B.; Koch, M.H.J.; Svergun, D.I. Nonaggregating mutant of recombinant human hexokinase I exhibits wild-type kinetics and rod-like conformations in solution (1999), Biochemistry, 38, 8359-8366.
[Palma 1996] Palma, F.; Agostini, D.; Mason, P.; Dacha, M.; Piccoli, G.; Biagiarelli, B.; Fiorani, M.; Stocchi, V. Purification and characterization of the carboxyl-domain of human hexokinase type III expressed as fusion protein (1996), Mol. Cell. Biochem., 155, 23-29.
[Sener 1996] Sener, A.; Malaisse, W.J. Kinetics and specificity of human B-cell glucokinase: relevance to hexose-induced insulin release (1996), Biochim. Biophys. Acta, 1312, 73-78.
[Xu 1995] Xu, L.Z.; Harrison, R.W.; Weber, I.T.; Pilkis, S.J. Human beta-cell glucokinase. Dual role of Ser-151 in catalysis and hexose affinity (1995), J. Biol. Chem., 270, 9939-9946.
[Marotta 2005] Marotta, D.E.; Anand, G.R.; Anderson, T.A.; Miller, S.P.; Okar, D.A.; Levitt, D.G.; Lange, A.J. Identification and characterization of the ATP-binding site in human pancreatic glucokinase (2005), Arch. Biochem. Biophys., 436, 23-31.
[Brocklehurst 2004] Brocklehurst, K.J.; Davies, R.A.; Agius, L. Differences in regulatory properties between human and rat glucokinase regulatory protein (2004), Biochem. J., 378, 693-697.
[Grimsby 2003] Grimsby, J.; Sarabu, R.; Corbett, W.L.; Haynes, N.E.; Bizzarro, F.T.; Coffey, J.W.; Guertin, K.R.; Hilliard, D.W.; Kester, R.F.; Mahaney, P.E.; Marcus, L.; Qi, L.; Spence, C.L.; Tengi, J.; Magnuson, M.A.; Chu, C.A.; Dvorozniak, M.T.; Matschinsky, F.M.; Grippo, J.F. Allosteric activators of glucokinase: potential role in diabetes therapy (2003), Science, 301, 370-373.
[Kamata 2004] Kamata, K.; Mitsuya, M.; Nishimura, T.; Eiki, J.; Nagata, Y. Structural basis for allosteric regulation of the monomeric allosteric enzyme human glucokinase (2004), Structure, 12, 429-438.
[Heredia 2006] Heredia, V.V.; Thomson, J.; Nettleton, D.; Sun, S. Glucose-induced conformational changes in glucokinase mediate allosteric regulation: transient kinetic analysis (2006), Biochemistry, 45, 7553-7562.
[Kim 2007a] Kim, Y.B.; Kalinowski, S.S.; Marcinkeviciene, J. A pre-steady state analysis of ligand binding to human glucokinase: evidence for a preexisting equilibrium (2007), Biochemistry, 46, 1423-1431.
[Marin-Hernandez 2006] Marin-Hernandez, A.; Rodriguez-Enriquez, S.; Vital-Gonzalez, P.A.; Flores-Rodriguez, F.L.; Macias-Silva, M.; Sosa-Garrocho, M.; Moreno-Sanchez, R. Determining and understanding the control of glycolysis in fast-growth tumor cells. Flux control by an over-expressed but strongly product-inhibited hexokinase (2006), FEBS J., 273, 1975-1988.
[Gloyn 2005] Gloyn, A.L.; Odili, S.; Zelent, D.; Buettger, C.; Castleden, H.A.; Steele, A.M.; Stride, A.; Shiota, C.; Magnuson, M.A.; Lorini, R.; dAnnunzio, G.; Stanley, C.A.; Kwagh, J.; van Schaftingen, E.; Veiga-da-Cunha, M.; Barbetti, F.; Dunten, P.; Han, Y.; Grimsby, J.; Taub, R.; Ellard, S.; Hattersley, A.T. Insights into the structure and regulation of glucokinase from a novel mutation (V62M), which causes maturity-onset diabetes of the young (2005), J. Biol. Chem., 280, 14105-14113.
[Bjorkhaug 2007] Bjorkhaug, L.; Molnes, J.; Sovik, O.; Njolstad, P.R.; Flatmark, T. Allosteric activation of human glucokinase by free polyubiquitin chains and its ubiquitin-dependent cotranslational proteasomal degradation (2007), J. Biol. Chem., 282, 22757-22764.
[Tsai 2007] Tsai, H.J. Function of interdomain alpha-helix in human brain hexokinase: covalent linkage and catalytic regulation between N- and C-terminal halves (2007), J. Biomed. Sci., 14, 195-202.
[Pedelini 2005] Pedelini, L.; Garcia-Gimeno, M.A.; Marina, A.; Gomez-Zumaquero, J.M.; Rodriguez-Bada, P.; Lopez-Enriquez, S.; Soriguer, F.C.; Cuesta-Munoz, A.L.; Sanz, P. Structure-function analysis of the alpha5 and the alpha13 helices of human glucokinase: description of two novel activating mutations (2005), Protein Sci., 14, 2080-2086.
[Anderka 2008] Anderka, O.; Boyken, J.; Aschenbach, U.; Batzer, A.; Boscheinen, O.; Schmoll, D. Biophysical characterization of the interaction between hepatic glucokinase and its regulatory protein - impact of physiological and pharmacological effectors (2008), J. Biol. Chem., 283, 31333-31340.
[Estalella 2008] Estalella, I.; Garcia-Gimeno, M.A.; Marina, A.; Castano, L.; Sanz, P. Biochemical characterization of novel glucokinase mutations isolated from Spanish maturity-onset diabetes of the young (MODY2) patients (2008), J. Hum. Genet., 53, 460-466.
[Agius 2008] Agius, L. Glucokinase and molecular aspects of liver glycogen metabolism (2008), Biochem. J., 414, 1-18.
[Riera 2008] Riera, A.; Ahuatzi, D.; Herrero, P.; Garcia-Gimeno, M.A.; Sanz, P.; Moreno, F. Human pancreatic beta-cell glucokinase: subcellular localization and glucose repression signalling function in the yeast cell (2008), Biochem. J., 415, 233-239.
[Veiga-da-Cunha 2009] Veiga-da-Cunha, M.; Sokolova, T.; Opperdoes, F.; Van Schaftingen, E. Evolution of vertebrate glucokinase regulatory protein from a bacterial N-acetylmuramate 6-phosphate etherase (2009), Biochem. J., 423, 323-332.
[Ralph 2008] Ralph, E.C.; Thomson, J.; Almaden, J.; Sun, S. Glucose modulation of glucokinase activation by small molecules (2008), Biochemistry, 47, 5028-5036.
[Sun 2009] Sun, S. Biochemical characterization of MODY2 glucokinase variants V62M and G72R reveals reduced enzymatic activities relative to wild-type (2009), Biochemistry, 48, 2514-2521.
[Antoine 2009] Antoine, M.; Boutin, J.A.; Ferry, G. Binding kinetics of glucose and allosteric activators to human glucokinase reveal multiple conformational states (2009), Biochemistry, 48, 5466-5482.
[Larion 2009] Larion, M.; Miller, B.G. 23-Residue C-terminal alpha-helix governs kinetic cooperativity in monomeric human glucokinase (2009), Biochemistry, 48, 6157-6165.
[Pfefferkorn 2009] Pfefferkorn, J.A.; Lou, J.; Minich, M.L.; Filipski, K.J.; He, M.; Zhou, R.; Ahmed, S.; Benbow, J.; Perez, A.G.; Tu, M.; Litchfield, J.; Sharma, R.; Metzler, K.; Bourbonais, F.; Huang, C.; Beebe, D.A.; Oates, P.J. Pyridones as glucokinase activators: identification of a unique metabolic liability of the 4-sulfonyl-2-pyridone heterocycle (2009), Bioorg. Med. Chem. Lett., 19, 3247-3252.
[Zhang 2009b] Zhang, L.; Li, H.; Zhu, Q.; Liu, J.; Chen, L.; Leng, Y.; Jiang, H.; Liu, H. Benzamide derivatives as dual-action hypoglycemic agents that inhibit glycogen phosphorylase and activate glucokinase (2009), Bioorg. Med. Chem., 17, 7301-7312.
[Ahn 2009] Ahn, K.J.; Kim, J.; Yun, M.; Park, J.H.; Lee, J.D. Enzymatic properties of the N- and C-terminal halves of human hexokinase II (2009), BMB Rep., 42, 350-355.
[Christesen 2008] Christesen, H.B.; Brusgaard, K.; Beck Nielsen, H.; Brock Jacobsen, B. Non-insulinoma persistent hyperinsulinaemic hypoglycaemia caused by an activating glucokinase mutation: hypoglycaemia unawareness and attacks (2008), Clin. Endocrinol. (Oxf.), 68, 747-755.
[Grimsby 2008] Grimsby, J.; Berthel, S.J.; Sarabu, R. Glucokinase activators for the potential treatment of type 2 diabetes (2008), Curr. Top. Med. Chem., 8, 1524-1532.
[Coghlan 2008] Coghlan, M.; Leighton, B. Glucokinase activators in diabetes management (2008), Expert Opin. Investig. Drugs, 17, 145-167.
[Molnes 2008] Molnes, J.; Bjorkhaug, L.; Sovik, O.; Njolstad, P.R.; Flatmark, T. Catalytic activation of human glucokinase by substrate binding: residue contacts involved in the binding of D-glucose to the super-open form and conformational transitions (2008), FEBS J., 275, 2467-2481.
[Beer 2009] Beer, N.L.; Tribble, N.D.; McCulloch, L.J.; Roos, C.; Johnson, P.R.; Orho-Melander, M.; Gloyn, A.L. The P446L variant in GCKR associated with fasting plasma glucose and triglyceride levels exerts its effect through increased glucokinase activity in liver (2009), Hum. Mol. Genet., 18, 4081-4088.
[Osbak 2009] Osbak, K.K.; Colclough, K.; Saint-Martin, C.; Beer, N.L.; Bellanne-Chantelot, C.; Ellard, S.; Gloyn, A.L. Update on mutations in glucokinase (GCK), which cause maturity-onset diabetes of the young, permanent neonatal diabetes, and hyperinsulinemic hypoglycemia (2009), Hum. Mutat., 30, 1512-1526.
[Petit 2011] Petit, P.; Antoine, M.; Ferry, G.; Boutin, J.A.; Lagarde, A.; Gluais, L.; Vincentelli, R.; Vuillard, L. The active conformation of human glucokinase is not altered by allosteric activators (2011), Acta Crystallogr. Sect. D, 67, 929-935.
[Zelent 2012] Zelent, B.; Buettger, C.; Grimsby, J.; Sarabu, R.; Vanderkooi, J.M.; Wand, A.J.; Matschinsky, F.M. Thermal stabilty of glucokinase (GK) as influenced by the substrate glucose, an allosteric glucokinase activator drug (GKA) and the osmolytes glycerol and urea (2012), Biochim. Biophys. Acta, 1824, 769-784.
[Liu 2011] Liu, Q.; Shen, Y.; Liu, S.; Weng, J.; Liu, J. Crystal structure of E339K mutated human glucokinase reveals changes in the ATP binding site (2011), FEBS Lett., 585, 1175-1179.
[Wolf 2011] Wolf, A.; Agnihotri, S.; Micallef, J.; Mukherjee, J.; Sabha, N.; Cairns, R.; Hawkins, C.; Guha, A. Hexokinase 2 is a key mediator of aerobic glycolysis and promotes tumor growth in human glioblastoma multiforme (2011), J. Exp. Med., 208, 313-326.
[Larion 2012] Larion, M.; Salinas, R.; Bruschweiler-Li, L.; Miller, B.; Brüschweiler, R. Order-disorder transitions govern kinetic cooperativity and allostery of monomeric human glucokinase (2012), PLoS Biol., 10, e1001452.
[Zhuo 2015] Zhuo, B.; Li, Y.; Li, Z.; Qin, H.; Sun, Q.; Zhang, F.; Shen, Y.; Shi, Y.; Wang, R. PI3K/Akt signaling mediated Hexokinase-2 expression inhibits cell apoptosis and promotes tumor growth in pediatric osteosarcoma (2015), Biochem. Biophys. Res. Commun., 464, 401-406.
[Kumar 2015] Kumar, S.; Parameswaran, S.; Sharma, R.K. Novel myristoylation of the sperm-specific hexokinase 1 isoform regulates its atypical localization (2015), Biol. Open, 4, 1679-1687.
[Sen 2015] Sen, S.; Kaminiski, R.; Deshmane, S.; Langford, D.; Khalili, K.; Amini, S.; Datta, P.K. Role of hexokinase-1 in the survival of HIV-1-infected macrophages (2015), Cell Cycle, 14, 980-989.
[Heneberg 2019] Heneberg, P. Redox regulation of hexokinases (2019), Antioxid. Redox Signal., 30, 415-442 .
[Cornish-Bowden 2021] Cornish-Bowden, A. Zacharias Dische and the discovery of feedback inhibition A landmark paper published in the forerunner of Biochimie (2021), Biochimie, 182, 120-130 .
[Liu 2020] Liu, Y.; Li, M.; Zhang, Y.; Wu, C.; Yang, K.; Gao, S.; Zheng, M.; Li, X.; Li, H.; Chen, L. Structure based discovery of novel hexokinase 2 inhibitors (2020), Bioorg. Chem., 96, 103609 .
[Nawaz 2018] Nawaz, M.H.; Ferreira, J.C.; Nedyalkova, L.; Zhu, H.; Carrasco-Lopez, C.; Kirmizialtin, S.; Rabeh, W.M. The catalytic inactivation of the N-half of human hexokinase 2 and structural and biochemical characterization of its mitochondrial conformation (2018), Biosci. Rep., 38, BSR20171666 .
[Dische 1941] Dische, Z. Sur l'interdependance des divers enzymes du systeme glycolytique et sur la regulation automatique de leur activite dans les cellules (1941), Bull. Soc. Chim. Biol., 23, 1140-1148 .
[Wang 2017a] Wang, Z.; Shi, X.; Zhang, H.; Yu, L.; Cheng, Y.; Zhang, H.; Zhang, H.; Zhou, J.; Chen, J.; Shen, X.; Duan, W. Discovery of cycloalkyl-fused N-thiazol-2-yl-benzamides as tissue non-specific glucokinase activators Design, synthesis, and biological evaluation (2017), Eur. J. Med. Chem., 139, 128-152 .
[Bao 2018] Bao, F.; Yang, K.; Wu, C.; Gao, S.; Wang, P.; Chen, L.; Li, H. New natural inhibitors of hexokinase 2 (HK2) Steroids from Ganoderma sinense (2018), Fitoterapia, 125, 123-129 .
[Aljamal 2017] Aljamal, J.; Badawneh, M. In vitro inhibition of human erythrocyte hexokinase by various hyperglycemic drugs (2017), J. Biochem. Mol. Toxicol., 31, e21910 .
[Khan 2018] Khan, M.W.; Ding, X.; Cotler, S.J.; Clarke, M.; Layden, B.T. Studies on the tissue localization of HKDC1, a putative novel fifth hexokinase, in humans (2018), J. Histochem. Cytochem., 66, 385-392 .
[Yin 2019] Yin, X.; Choudhury, M.; Kang, J.H.; Schaefbauer, K.J.; Jung, M.Y.; Andrianifahanana, M.; Hernandez, D.M.; Leof, E.B. Hexokinase 2 couples glycolysis with the profibrotic actions of TGF-beta (2019), Sci. Signal., 12, eaax4067 .